Reaction: H2O + Undecaprenyl diphosphate <-> Phosphate + Undecaprenyl phosphate (SABIO-RK)

Micrococcus luteus: undecaprenyl-diphosphatase (EC 3.6.1.27), uppP (C5CBT8). Source: Purification and properties of C 55 -isoprenylpyrophosphate phosphatase from Micrococcus lysodeikticus (PMID 4341539).
  H2O + Undecaprenyl diphosphate => Phosphate + Undecaprenyl phosphate; pH 7.5, 30 °C; concentration(Undecaprenyl diphosphate) 8.333e-05 M, concentration(unknown compound) 0.018 mg/ml, Km(Undecaprenyl diphosphate) 0.001 M